Equation: N-formimidoyl-L-glutamate + H2O = formamide + L-glutamate
Left side:
- N-formimidoyl-L-glutamate [N-formimidoyl-L-glutamate(1−)]: CHEBI:58928; formula C6H9N2O4, charge -1; SMILES [NH2+]=CN[C@@H](CCC(=O)[O-])C(=O)[O-]
- H2O [water]: CHEBI:15377; formula H2O, charge 0; SMILES O
Right side:
- formamide: CHEBI:16397; formula CH3NO, charge 0; SMILES NC=O
- L-glutamate [L-glutamate(1−)]: CHEBI:29985; formula C5H8NO4, charge -1; SMILES [NH3+][C@@H](CCC(=O)[O-])C(=O)[O-]
Reaction SMILES (left to right): [H]C(=[NH2+])N[C@@H](CCC(=O)[O-])C(=O)[O-].[H]O[H]>>[H]C(N)=O.[NH3+][C@@H](CCC(=O)[O-])C(=O)[O-]
Status: approved, chemically balanced.

Enzymes curated in Swiss-Prot (96 proteins, 96 organisms):
- Bacillus subtilis (strain 168): hutG (P42068; experimental; PMID:4990470)
- Pseudomonas aeruginosa (strain ATCC 15692 / DSM 22644 / CIP 104116 / JCM 14847 / LMG 12228 / 1C / PRS 101 / PAO1): PA3175 (Q9HZ59; experimental; PMID:16475788)
- Trypanosoma cruzi (strain CL Brener): Tc00.1047053507031.90 (Q4DSA0; experimental; PMID:24261485)
- Aeromonas hydrophila subsp. hydrophila (strain ATCC 7966 / DSM 30187 / BCRC 13018 / CCUG 14551 / JCM 1027 / KCTC 2358 / NCIMB 9240 / NCTC 8049): hutG (A0KF85; by sequence model)
- Aeromonas salmonicida (strain A449): hutG (A4SSN4; by sequence model)
- Aliivibrio fischeri (strain ATCC 700601 / ES114) (Vibrio fischeri): hutG (Q5E0C4; by sequence model)
- Aromatoleum aromaticum (strain DSM 19018 / LMG 30748 / EbN1) (Azoarcus sp. (strain EbN1)): hutG (Q5NZY1; by sequence model)
- Bordetella bronchiseptica (strain ATCC BAA-588 / NCTC 13252 / RB50) (Alcaligenes bronchisepticus): hutG (Q7WJ55; by sequence model)
- Chromobacterium violaceum (strain ATCC 12472 / DSM 30191 / JCM 1249 / CCUG 213 / NBRC 12614 / NCIMB 9131 / NCTC 9757 / MK): hutG (P60109; by sequence model)
- Citrobacter koseri (strain ATCC BAA-895 / CDC 4225-83 / SGSC4696): hutG (A8AJ18; by sequence model)
- Clostridium tetani (strain Massachusetts / E88): hutG (Q893K6; by sequence model)
- Corynebacterium efficiens (strain DSM 44549 / YS-314 / AJ 12310 / JCM 11189 / NBRC 100395): hutG (Q8FQ76; by sequence model)
- Cupriavidus necator (strain ATCC 17699 / DSM 428 / KCTC 22496 / NCIMB 10442 / H16 / Stanier 337) (Ralstonia eutropha): hutG (Q0KFM5; by sequence model)
- Cupriavidus pinatubonensis (strain JMP 134 / LMG 1197) (Cupriavidus necator (strain JMP 134)): hutG (Q471H6; by sequence model)
- Enterobacter sp. (strain 638): hutG (A4W8B2; by sequence model)
- Fusobacterium nucleatum subsp. nucleatum (strain ATCC 25586 / DSM 15643 / BCRC 10681 / CIP 101130 / JCM 8532 / KCTC 2640 / LMG 13131 / VPI 4355): hutG (Q8RFN0; by sequence model)
- Geobacillus kaustophilus (strain HTA426): hutG (Q5L086; by sequence model)
- Geobacillus sp. (strain WCH70): hutG (C5DA16; by sequence model)
- Geobacillus thermodenitrificans (strain NG80-2): hutG (A4IMP1; by sequence model)
- Hahella chejuensis (strain KCTC 2396): hutG (Q2SEP7; by sequence model)
- Halalkalibacterium halodurans (strain ATCC BAA-125 / DSM 18197 / FERM 7344 / JCM 9153 / C-125) (Bacillus halodurans): hutG (Q9KBE3; by sequence model)
- Halobacterium salinarum (strain ATCC 29341 / DSM 671 / R1): hutG (B0R542; by sequence model)
- Halobacterium salinarum (strain ATCC 700922 / JCM 11081 / NRC-1) (Halobacterium halobium): hutG (Q9HQD7; by sequence model)
- Klebsiella aerogenes (Enterobacter aerogenes): hutG (P19452; by similarity)
- Klebsiella pneumoniae subsp. pneumoniae (strain ATCC 700721 / MGH 78578): hutG (A6T6K8; by sequence model)
- Klebsiella variicola (strain 342) (Klebsiella pneumoniae): hutG (B5XZ82; by sequence model)
- Legionella pneumophila (strain Lens): hutG (Q5WYJ0; by sequence model)
- Legionella pneumophila (strain Paris): hutG (Q5X741; by sequence model)
- Legionella pneumophila subsp. pneumophila (strain Philadelphia 1 / ATCC 33152 / DSM 7513): hutG (Q5ZXM2; by sequence model)
- Lysinibacillus sphaericus (strain C3-41): hutG (B1HQK2; by sequence model)
- Macrococcoides caseolyticum (strain JCSC5402) (Macrococcus caseolyticus): hutG (B9E7J8; by sequence model)
- Nocardia farcinica (strain IFM 10152): hutG (Q5Z0G1; by sequence model)
- Paraburkholderia phytofirmans (strain DSM 17436 / LMG 22146 / PsJN) (Burkholderia phytofirmans): hutG (B2TFB8; by sequence model)
- Paraburkholderia xenovorans (strain LB400): hutG (Q13PQ0; by sequence model)
- Photobacterium profundum (strain SS9): hutG (Q6LQ58; by sequence model)
- Photorhabdus laumondii subsp. laumondii (strain DSM 15139 / CIP 105565 / TT01) (Photorhabdus luminescens subsp. laumondii): hutG (P60110; by sequence model)
- Pseudomonas aeruginosa (strain LESB58): PLES_18931 (B7V9J1; by sequence model)
- Pseudomonas aeruginosa (strain UCBPP-PA14): PA14_23170 (Q02PY1; by sequence model)
- Pseudomonas fluorescens (strain ATCC BAA-477 / NRRL B-23932 / Pf-5): PFL_0349 (Q4KJT9; by sequence model)
- Pseudomonas paraeruginosa (strain DSM 24068 / PA7) (Pseudomonas aeruginosa (strain PA7)): PSPA7_1954 (A6V2Q0; by sequence model)
- Psychrobacter cryohalolentis (strain ATCC BAA-1226 / DSM 17306 / VKM B-2378 / K5): hutG (Q1Q9E3; by sequence model)
- Ralstonia nicotianae (strain ATCC BAA-1114 / GMI1000) (Ralstonia solanacearum): hutG (Q8XW30; by sequence model)
- Rhodococcus jostii (strain RHA1): hutG (Q0S7R0; by sequence model)
- Rhodococcus opacus (strain B4): hutG (C1BBD1; by sequence model)
- Salmonella agona (strain SL483): hutG (B5F066; by sequence model)
- Salmonella arizonae (strain ATCC BAA-731 / CDC346-86 / RSK2980): hutG (A9MJF2; by sequence model)
- Salmonella choleraesuis (strain SC-B67): hutG (Q57RG9; by sequence model)
- Salmonella dublin (strain CT_02021853): hutG (B5FP55; by sequence model)
- Salmonella enteritidis PT4 (strain P125109): hutG (B5QX59; by sequence model)
- Salmonella gallinarum (strain 287/91 / NCTC 13346): hutG (B5R755; by sequence model)
- Salmonella heidelberg (strain SL476): hutG (B4TC42; by sequence model)
- Salmonella newport (strain SL254): hutG (B4SZJ1; by sequence model)
- Salmonella paratyphi A (strain AKU_12601): hutG (B5BC36; by sequence model)
- Salmonella paratyphi A (strain ATCC 9150 / SARB42): hutG (Q5PG59; by sequence model)
- Salmonella paratyphi B (strain ATCC BAA-1250 / SPB7): hutG (A9MTJ4; by sequence model)
- Salmonella paratyphi C (strain RKS4594): hutG (C0PWX6; by sequence model)
- Salmonella schwarzengrund (strain CVM19633): hutG (B4TQT3; by sequence model)
- Salmonella typhi: hutG (Q8Z899; by sequence model)
- Salmonella typhimurium (strain LT2 / SGSC1412 / ATCC 700720): hutG (Q8ZQR1; by sequence model)
- Staphylococcus aureus (strain COL): hutG (Q5HDM3; by sequence model)
- Staphylococcus aureus (strain JH1): hutG (A6U459; by sequence model)
- Staphylococcus aureus (strain JH9): hutG (A5IVB6; by sequence model)
- Staphylococcus aureus (strain MRSA252): hutG (Q6GEA1; by sequence model)
- Staphylococcus aureus (strain MSSA476): hutG (Q6G6Y7; by sequence model)
- Staphylococcus aureus (strain MW2): hutG (Q8NV63; by sequence model)
- Staphylococcus aureus (strain Mu3 / ATCC 700698): hutG (A7X5U0; by sequence model)
- Staphylococcus aureus (strain Mu50 / ATCC 700699): hutG (P63570; by sequence model)
- Staphylococcus aureus (strain N315): hutG (P99158; by sequence model)
- Staphylococcus aureus (strain NCTC 8325 / PS 47): hutG (Q2FVT2; by sequence model)
- Staphylococcus aureus (strain Newman): hutG (A6QJH5; by sequence model)
- Staphylococcus aureus (strain USA300 / TCH1516): hutG (A8Z523; by sequence model)
- Staphylococcus aureus (strain USA300): hutG (Q2FEG2; by sequence model)
- Staphylococcus aureus (strain bovine RF122 / ET3-1): hutG (Q2YYV4; by sequence model)
- Staphylococcus carnosus (strain TM300): hutG (B9DLS6; by sequence model)
- Staphylococcus epidermidis (strain ATCC 12228 / FDA PCI 1200): hutG (Q8CNA3; by sequence model)
- Staphylococcus epidermidis (strain ATCC 35984 / DSM 28319 / BCRC 17069 / CCUG 31568 / BM 3577 / RP62A): hutG (Q5HLR4; by sequence model)
- Staphylococcus haemolyticus (strain JCSC1435): hutG (Q4L8J3; by sequence model)
- Streptococcus gordonii (strain Challis / ATCC 35105 / BCRC 15272 / CH1 / DL1 / V288): hutG (A8AZ72; by sequence model)
- Streptococcus pyogenes serotype M1: hutG (Q99XQ9; by sequence model)
- Streptococcus pyogenes serotype M12 (strain MGAS2096): hutG (Q1J9E8; by sequence model)
- Streptococcus pyogenes serotype M12 (strain MGAS9429): hutG (Q1JJJ7; by sequence model)
- Streptococcus pyogenes serotype M18 (strain MGAS8232): hutG (Q8NZ45; by sequence model)
- Streptococcus pyogenes serotype M2 (strain MGAS10270): hutG (Q1JEK0; by sequence model)
- Streptococcus pyogenes serotype M28 (strain MGAS6180): hutG (Q48QY8; by sequence model)
- Streptococcus pyogenes serotype M3 (strain ATCC BAA-595 / MGAS315): hutG (P0CZ66; by sequence model)
- Streptococcus pyogenes serotype M3 (strain SSI-1): hutG (P0CZ67; by sequence model)
- Streptococcus pyogenes serotype M4 (strain MGAS10750): hutG (Q1J4B6; by sequence model)
- Streptococcus pyogenes serotype M49 (strain NZ131): hutG (B5XIY3; by sequence model)
- Streptococcus pyogenes serotype M5 (strain Manfredo): hutG (A2RGS6; by sequence model)
- Streptococcus pyogenes serotype M6 (strain ATCC BAA-946 / MGAS10394): hutG (Q5X9K2; by sequence model)
- Vibrio cholerae serotype O1 (strain ATCC 39315 / El Tor Inaba N16961): hutG (Q9KSQ2; by sequence model)
- Vibrio cholerae serotype O1 (strain ATCC 39541 / Classical Ogawa 395 / O395): hutG (A5F1X7; by sequence model)
- Vibrio cholerae serotype O1 (strain M66-2): hutG (C3LLQ0; by sequence model)
- Vibrio parahaemolyticus serotype O3:K6 (strain RIMD 2210633): hutG (Q87Q75; by sequence model)
- Vibrio vulnificus (strain CMCP6): hutG (Q8DA19; by sequence model)
- Vibrio vulnificus (strain YJ016): hutG (P60111; by sequence model)

Literature: PMID:4990470, PMID:24261485, PMID:5845833

Enzyme classification: EC 3.5.3.8, formimidoylglutamase
Gene Ontology function: GO:0050415 formimidoylglutamase activity
Cross-references: MetaCyc FORMIMINOGLUTAMASE-RXN; KEGG R02285
Rhea entry RHEA:22492.
